Pathway: L-histidine biosynthesis
Organism: Ralstonia pickettii (strain 12J)

Class: Amino-acid biosynthesis

Sub-pathway: L-histidine from 5-phospho-alpha-D-ribose 1-diphosphate
Step 1 of 9: ATP phosphoribosyltransferase regulatory subunit, gene hisZ (Rpic_1069), UniProt B2U9V9
  Location: Cytoplasm
  Function: Required for the first step of histidine biosynthesis. May allow the feedback regulation of ATP phosphoribosyltransferase activity by histidine.
  Evidence for the pathway: by sequence model
Step 2 of 9: Phosphoribosyl-ATP pyrophosphatase, gene hisE (Rpic_3221), UniProt B2UEE3, EC 3.6.1.31
  1-(5-phospho-beta-D-ribosyl)-ATP + H2O = 1-(5-phospho-beta-D-ribosyl)-5'-AMP + diphosphate + H(+) [RHEA:22828]
  Location: Cytoplasm
  Evidence for the pathway: by sequence model
Step 3 of 9: Phosphoribosyl-AMP cyclohydrolase, gene hisI (Rpic_3222), UniProt B2UEE4, EC 3.5.4.19
  1-(5-phospho-beta-D-ribosyl)-5'-AMP + H2O = 1-(5-phospho-beta-D-ribosyl)-5-[(5-phospho-beta-D-ribosylamino)methylideneamino]imidazole-4-carboxamide [RHEA:20049]
  Cofactors: Mg(2+), Zn(2+)
  Location: Cytoplasm
  Evidence for the pathway: by sequence model
Step 4 of 9: 1-(5-phosphoribosyl)-5-[(5-phosphoribosylamino)methylideneamino] imidazole-4-carboxamide isomerase, gene hisA (Rpic_3224), UniProt B2UEE6, EC 5.3.1.16
  1-(5-phospho-beta-D-ribosyl)-5-[(5-phospho-beta-D-ribosylamino)methylideneamino]imidazole-4-carboxamide = 5-[(5-phospho-1-deoxy-D-ribulos-1-ylimino)methylamino]-1-(5-phospho-beta-D-ribosyl)imidazole-4-carboxamide [RHEA:15469]
  Location: Cytoplasm
  Evidence for the pathway: by sequence model
Step 5 of 9: Imidazole glycerol phosphate synthase subunit HisF, gene hisF (Rpic_3223), UniProt B2UEE5, EC 4.3.2.10
  5-[(5-phospho-1-deoxy-D-ribulos-1-ylimino)methylamino]-1-(5-phospho-beta-D-ribosyl)imidazole-4-carboxamide + L-glutamine = D-erythro-1-(imidazol-4-yl)glycerol 3-phosphate + 5-amino-1-(5-phospho-beta-D-ribosyl)imidazole-4-carboxamide + L-glutamate + H(+) [RHEA:24793]
  Location: Cytoplasm
  Function: IGPS catalyzes the conversion of PRFAR and glutamine to IGP, AICAR and glutamate. The HisF subunit catalyzes the cyclization activity that produces IGP and AICAR from PRFAR using the ammonia provided by the HisH subunit.
  Evidence for the pathway: by sequence model
Step 6 of 9: Imidazoleglycerol-phosphate dehydratase, gene hisB (Rpic_3227), UniProt B2UEE9, EC 4.2.1.19
  D-erythro-1-(imidazol-4-yl)glycerol 3-phosphate = 3-(imidazol-4-yl)-2-oxopropyl phosphate + H2O [RHEA:11040]
  Location: Cytoplasm
  Evidence for the pathway: by sequence model
